Complex: SCRIB-GIT1-ARHGEF7-PAK1 complex
Species: Homo sapiens
Database: CORUM
Description: SCRIB associates independently with ARHGEF–PAK–GIT protein complexes and with NOS1AP–VANGL protein complexes.
Functions: establishment or maintenance of cell polarity; cell migration
Cell line: HEK293 cells
Purification: coimmunoprecipitation
Reference: PMID 22179838

Subunits (4):
- SCRIB (scribble planar cell polarity protein): Protein scribble homolog
- ARHGEF7 (Rho guanine nucleotide exchange factor 7): Rho guanine nucleotide exchange factor 7
- GIT1 (GIT ArfGAP 1): ARF GTPase-activating protein GIT1
- PAK1 (p21 (RAC1) activated kinase 1): Serine/threonine-protein kinase PAK 1
